PDE2A
Organism: Homo sapiens

Complexes listed under this subunit:
PDE2A x2 [PDB; PDB:5u7k, PDB:5u7j, PDB:6blf, PDB:4htz, PDB:6zqz, PDB:6b97, PDB:4jib, PDB:6cyd]